carboprostacyclin
Mus musculus, Comparative Toxicogenomics Database, MeSH C026678

Carboprostacyclin results in increased expression of mRNA:
- Klf4, Sirt1 (PMID 25339356)

Carboprostacyclin results in increased expression of protein:
- Klf4 (PMID 25339356)

Interactions in context:
- carboprostacyclin promotes the reaction [Zymosan results in increased expression of IL10 protein] (PMID 11301049)
- PTGIR protein affects the reaction [carboprostacyclin affects the reaction [Zymosan results in increased expression of IL10 mRNA]] (PMID 11301049)
- PTGIR protein affects the reaction [carboprostacyclin promotes the reaction [Zymosan results in increased expression of IL10 protein]] (PMID 11301049)
- PTGIR protein affects the reaction [carboprostacyclin affects the reaction [Zymosan results in increased expression of TNF mRNA]] (PMID 11301049)
- PTGIR protein affects the reaction [carboprostacyclin inhibits the reaction [Zymosan results in increased expression of TNF protein]] (PMID 11301049)
- carboprostacyclin inhibits the reaction [Zymosan results in increased expression of TNF protein] (PMID 11301049)
